Dexmedetomidine Protects Against Septic Liver Injury by Enhancing Autophagy Through Activation of the AMPK/SIRT1 Signaling Pathway
Dexmedetomidine Protects Against Septic Liver Injury by Enhancing Autophagy Through Activation of the AMPK/SIRT1 Signaling Pathway. Qing Yu, et al. Front Pharmacol. 2021;12:658677. PMC8109052, F8

Schematic representation of the potential protective mechanism of dexmedetomidine in liver injury induced by CLP through the AMPK/SIRT1/autophagy pathway.

Possible Homo sapiens genes, matched automatically to the figure's text: PRKAA1, PRKAA2, PRKAB1, PRKAB2, PRKAG1, PRKAG2, PRKAG3, GTF2H1, SQSTM1, KHDRBS1, NUP62, DCTN4, SIRT1
